TRAIP (TRAF interacting protein)
Homo sapiens, UbiBrowser, known E3 ligase substrates

E3 family: RING

Substrates (2):
- KANK1 (KN motif and ankyrin repeat domains 1): In addition, we found that TRAIP promoted KANK1 polyubiquitination and subsequent degradation, downregulating IGFBP3 and activating the AKT pathway in osteosarcoma cells; PMID 34349117
- TBK1 (TANK binding kinase 1): TRAF-interacting protein (TRIP) negatively regulates TLR3/4- and RIG-I-induced IFN-beta signaling by promoting K48-linked ubiquitination and proteasomal degradation of TBK1.; PMID 22945920
